# mucin degradation locus of [Ruminococcus] gnavus (PUL0028)

Experimentally studied polysaccharide utilization locus (dbCAN-PUL).
Substrate: mucin
Direction: degradation
Organism: [Ruminococcus] gnavus
Genome: NZ_AAYG02000020.1, 134626-149292
Loci: RUMGNA_RS11830-RUMGNA_RS11895 (RUMGNA_02690-RUMGNA_02703)
Evidence: microarray, qPCR, enzyme activity assay
PMID: 24204617
CAZyme families: CBM40|GH33,GH1,GH140,GH177
Paper: Utilisation of mucin glycans by the human gut symbiont Ruminococcus gnavus is strain-dependent. 24204617, PLoS One. 2013 Oct 25;8(10):e76341. doi: 10.1371/journal.pone.0076341. eCollection 2013.

Commensal bacteria often have an especially rich source of glycan-degrading enzymes which allow them to utilize undigested carbohydrates from the food or the host. The species Ruminococcus gnavus is present in the digestive tract of >/=90% of humans and has been implicated in gut-related diseases such as inflammatory bowel diseases (IBD). Here we analysed the ability of two R. gnavus human strains, E1 and ATCC 29149, to utilize host glycans. We showed that although both strains could assimilate mucin monosaccharides, only R. gnavus ATCC 29149 was able to grow on mucin as a sole carbon source. Comparative genomic analysis of the two R. gnavus strains highlighted potential clusters and glycoside hydrolases (GHs) responsible for the breakdown and utilization of mucin-derived glycans. Transcriptomic and functional activity assays confirmed the importance of specific GH33 sialidase, and GH29 and GH95 fucosidases in the mucin utilisation pathway. Notably, we uncovered a novel pathway by which R. gnavus ATCC 29149 utilises sialic acid from sialylated substrates. Our results also demonstrated the ability of R. gnavus ATCC 29149 to produce propanol and propionate as the end products of metabolism when grown on mucin and fucosylated glycans. These new findings provide molecular insights into the strain-specificity of R. gnavus adaptation to the gut environment advancing our understanding of the role of gut commensals in health and disease.

Genes in order:

RUMGNA_RS11830, 1-405 (+): transcription factor, MerR,DBD-SUPERFAMILY + 0042546
RUMGNA_RS11835, 532-1428 (-): ROK family protein
RUMGNA_RS11840, 1578-2495 (-): N-acetylneuraminate lyase
RUMGNA_RS11845, 2543-3232 (-): N-acetylmannosamine-6-phosphate 2-epimerase
RUMGNA_RS11850, 3343-5514 (-): CAZyme, CBM40 + GH33
RUMGNA_RS11855, 5511-6635 (-): CAZyme, GH177
RUMGNA_RS11860, 6657-7490 (-): transporter, TC 3.A.1.1.25
RUMGNA_RS11865, 7490-8377 (-): transporter, TC 3.A.1.1.25
RUMGNA_RS11870, 8426-9763 (-): signal transduction protein, SBP_bac_1
RUMGNA_RS11875, 9915-10763 (-): transcription factor, HTH_AraC,HTH_AraC,DBD-SUPERFAMILY + 0036286,DBD-SUPERFAMILY + 0035607
RUMGNA_RS11880, 10906-11355 (-): YhcH/YjgK/YiaL family protein
RUMGNA_RS11885, 11371-12081 (-): hypothetical protein
RUMGNA_RS11890, 12707-13429 (-): CAZyme, GH1
RUMGNA_RS11895, 13414-13429 (-): CAZyme, GH140